Compound: 17a-Aza-D-homoandrost-5-en-3beta-ol
KEGG compound C14958

[Properties]
- Formula: C19H31NO
- Exact mass: 289.2406
- Mol weight: 289.4555

[Cross-references]
- PubChem: 17395956
- ChEBI: 79482
- NIKKAJI: J2.790.790C
